IPP (cpd29646) in ModelSEED biochemistry

formula C5H12O7P2, charge 0, mass 246.093

Synonyms: delta(3)-isopentenyl-PP; delta3-isopentenyl-PP; isopentenyl diphosphate; isopentenyl pyrophosphate; isopentenyl-pp

Consumed in:
- H2O + NAD(P) + IPP <=> (E)-4-hydroxy-3-methylbut 2-en-1-yl diphosphate + NAD(P)H (rxn27478, EC 1.17.1.2)
- di-trans,poly-cis-decaprenyl diphosphate + IPP <=> PPi + 3 H+ + di-trans,poly-cis-undecaprenyl diphosphate (rxn27783, EC 2.5.1.31)
- Some-tRNA + IPP <=> PPi + tRNA-Containing-6Isopentenyladenosine (rxn29933, EC 2.5.1.8)